MNXR120218: reaction in the MetaNetX namespace

Reaction: tryptoquialanol + NADP(+) = tryptoquialanone + H(+) + NADPH
Mass and charge balanced.
Compounds:
- tryptoquialanol (MNXM148525; metacycM:CPD-17888), C25H24N4O6, charge 0, SMILES C[C@H](O)C1=NC2=C(C=CC=C2)C(=O)N1[C@@H]1C[C@]2(OC1=O)C1=C(C=CC=C1)N1C(=O)C(C)(C)N(O)[C@H]12
- NADP(+) (MNXM5; chebi:58349), C21H25N7O17P3, charge -3, SMILES NC(=O)C1=CC=C[N+]([C@@H]2O[C@H](COP(=O)([O-])OP(=O)([O-])OC[C@H]3O[C@@H](N4C=NC5=C4N=CN=C5N)[C@H](OP(=O)([O-])[O-])[C@@H]3O)[C@@H](O)[C@H]2O)=C1
- tryptoquialanone (MNXM148526; metacycM:CPD-17887), C25H22N4O6, charge 0, SMILES CC(=O)C1=NC2=C(C=CC=C2)C(=O)N1[C@@H]1C[C@]2(OC1=O)C1=C(C=CC=C1)N1C(=O)C(C)(C)N(O)[C@H]12
- H(+) (MNXM1; mnx:PROTON), H, charge 1, SMILES [H+]
- NADPH (MNXM738702; chebi:57783), C21H26N7O17P3, charge -4, SMILES NC(=O)C1=CN([C@@H]2O[C@H](COP(=O)([O-])OP(=O)([O-])OC[C@H]3O[C@@H](N4C=NC5=C4N=CN=C5N)[C@H](OP(=O)([O-])[O-])[C@@H]3O)[C@@H](O)[C@H]2O)C=CC1
EC numbers: 1.1.1

The same reaction in each source database:
- MetaCyc RXN-16590: tryptoquialanone + NADPH + H+ => tryptoquialanol + NADP+
- ModelSEED rxn43131: NADPH + H+ + tryptoquialanone = NADP + (4'R, 9S,9aS)-1-hydroxy-4'-(2-[(1S)-1-hydroxyethyl]-4-oxo-3,4-dihydroquinazolin-3-yl)-2,2-dimethyl-1,2,3,9a-tetrahydrospiro9imidazolidino(1,2-a] indole-9,2'-oxolane]-3,5'-dione
